SynGO synapse annotation of Kctd16
Organism: Rattus norvegicus
Type: Gene Ontology causal activity model
Rationale: Subcellular distribution of KCTD16 was assessed in pre-embedding immunoelectron microscopy (Figure 2b) and in immunolabelling of freeze-fracture replicas of the hippocampal CA1 region (Figure 2c). Both techniques localized the anti-KCTD16 immunoreactivity to the plasma membrane of presynaptic and postsynaptic compartments of principal cells that were also stained by anti-GABAB1. Immunogold particles were most abundant at the extrasynaptic plasma membrane of dendritic spines and dendritic shafts of pyramidal cells, but also found at the presynaptic membranes of boutons of putative excitatory cells. No antibody specificity control in manuscript (minus primary or pre-absorption control). Experimental description: Hippocampal sections of adult Wistar rats. Genebank accession number: XP_225971.4 (primary sequence in Supplementary Fig. 4) Epitope used for antibody generation: RYYPRDQGAAVPNSFP (Supplementary Fig. 5)

Annotated activities:
1. activity of Kctd16 [PMID 20400944]
   occurs in: presynaptic membrane (part of hippocampal formation) [PMID 20400944]

Gene products: Kctd16